iSynCJ816: Transport, Inner Membrane
Organism: Synechocystis sp. PCC 6803
29 reactions and 40 genes.
The model file names no subsystems; reactions are grouped by the subsystem or pathway that their identifiers have in BiGG, VMH, KEGG or MetaCyc, so a group may be only a fragment of its pathway.

1. CO2 transporter via diffusion (periplasm)
   CO2 [cytosol] -> CO2 [periplasm]
   MetaNetX MNXR96810

2. D-glucose transport in via proton symport (periplasm)
   D-Glucose [periplasm] + H+ [periplasm] <-> D-Glucose [cytosol] + H+ [cytosol]
   Genes: SGL_RS13045
   MetaNetX MNXR100238

3. Bicarbonate transport (Na/HCO3 cotransport periplasme)
   Bicarbonate [periplasm] + Sodium [periplasm] -> Bicarbonate [cytosol] + Sodium [cytosol]
   Genes: SGL_RS09335 or SGL_RS15100
   MetaNetX MNXR100485

4. L-glutamine transport via ABC system (periplasm), EC 3.6.3.21
   ATP C10H12N5O13P3 [cytosol] + L-Glutamine [periplasm] + H2O [cytosol] -> ADP C10H12N5O10P2 [cytosol] + L-Glutamine [cytosol] + H+ [cytosol] + Phosphate [cytosol]
   Genes: SGL_RS07090 and SGL_RS08035
   Rhea 29895, 29897; MetaNetX MNXR100258

5. Na+/glutamate symport (periplasm)
   L-Glutamate [periplasm] + Sodium [periplasm] -> L-Glutamate [cytosol] + Sodium [cytosol]
   Genes: (SGL_RS10915 and SGL_RS10910 and SGL_RS10905) or gltS
   Rhea 29034, 29033; MetaNetX MNXR100285

6. Nitrate transport via ABC system (periplasm), EC 3.6.3.26
   ATP C10H12N5O13P3 [cytosol] + H2O [cytosol] + Nitrate [periplasm] -> ADP C10H12N5O10P2 [cytosol] + H+ [cytosol] + Nitrate [cytosol] + Phosphate [cytosol]
   Genes: ((SGL_RS15515 and SGL_RS05575) or SGL_RS06595) and (SGL_RS05570 or ntrB) and SGL_RS06585 and (SGL_RS06580 or SGL_RS05565)
   Rhea 13182, 13183; MetaNetX MNXR101991

7. Iron (II) transport via ABC system (GTP) (periplasm)
   Fe2+ [periplasm] + GTP C10H12N5O14P3 [cytosol] + H2O [cytosol] -> Fe2+ [cytosol] + GDP C10H12N5O11P2 [cytosol] + H+ [cytosol] + Phosphate [cytosol]
   Genes: feoB
   MetaNetX MNXR99502

8. H2O transport via diffusion (periplasm)
   H2O [periplasm] <-> H2O [cytosol]
   Genes: SGL_RS08525
   Rhea 29668, 29669; MetaNetX MNXR98641

9. Calcium transport via ABC system (periplasm), EC 3.6.3.8
   ATP C10H12N5O13P3 [cytosol] + Calcium [periplasm] + H2O [cytosol] -> ADP C10H12N5O10P2 [cytosol] + Calcium [cytosol] + H+ [cytosol] + Phosphate [cytosol]
   Genes: SGL_RS16270 or SGL_RS08700
   Rhea 18107, 18106; MetaNetX MNXR96434

10. Copper transport via ABC system (periplasm), EC 3.6.3.4
   ATP C10H12N5O13P3 [cytosol] + Copper [periplasm] + H2O [cytosol] -> ADP C10H12N5O10P2 [cytosol] + Copper [cytosol] + H+ [cytosol] + Phosphate [cytosol]
   Genes: SGL_RS05435 or SGL_RS12475
   Rhea 10377, 10378; MetaNetX MNXR96952

11. Spermidine transport via ABC system (periplasm), EC 3.6.3.31
   ATP C10H12N5O13P3 [cytosol] + H2O [cytosol] + Spermidine [periplasm] -> ADP C10H12N5O10P2 [cytosol] + H+ [cytosol] + Phosphate [cytosol] + Spermidine [cytosol]
   Genes: SGL_RS12030
   Rhea 30000, 29999; MetaNetX MNXR104494

12. Putrescine transport via ABC system (periplasm), EC 3.6.3.31
   ATP C10H12N5O13P3 [cytosol] + H2O [cytosol] + Putrescine [periplasm] -> ADP C10H12N5O10P2 [cytosol] + H+ [cytosol] + Phosphate [cytosol] + Putrescine [cytosol]
   Genes: SGL_RS12030
   Rhea 29998, 29996; MetaNetX MNXR103338

13. Acetate reversible transport via proton symport (periplasm)
   Acetate [periplasm] + H+ [periplasm] <-> Acetate [cytosol] + H+ [cytosol]
   MetaNetX MNXR95429

14. 2-oxoglutarate reversible transport via symport (periplasm)
   2-Oxoglutarate [periplasm] + H+ [periplasm] <-> 2-Oxoglutarate [cytosol] + H+ [cytosol]
   Rhea 29011, 29013; MetaNetX MNXR95661

15. Citrate proton symport periplasm
   Citrate [periplasm] + H+ [periplasm] <-> Citrate [cytosol] + H+ [cytosol]
   Rhea 32126, 32123; MetaNetX MNXR96746

16. Cyanate transport via proton symport (periplasm)
   Cyanate [periplasm] + H+ [periplasm] -> Cyanate [cytosol] + H+ [cytosol]
   Rhea 29233, 29232; MetaNetX MNXR96962

17. Putrescine transport in via proton symport
   H+ [periplasm] + Putrescine [periplasm] -> H+ [cytosol] + Putrescine [cytosol]
   Rhea 28891, 28892; MetaNetX MNXR103340

18. Pyruvate reversible transport via proton symport (periplasm)
   H+ [periplasm] + Pyruvate [periplasm] <-> H+ [cytosol] + Pyruvate [cytosol]
   MetaNetX MNXR103385

19. Co transport via diffusion (periplasm to cytosol)
   Carbon monoxide [periplasm] <-> Carbon monoxide [cytosol]
   MetaNetX MNXR96863

20. L-glutamate transport via proton symport, reversible (periplasm)
   L-Glutamate [periplasm] + H+ [periplasm] -> L-Glutamate [cytosol] + H+ [cytosol]
   Genes: SGL_RS10915 and SGL_RS10910 and SGL_RS10905
   MetaNetX MNXR100300

21. L-lysine transport via ABC system (periplasm), EC 3.6.3.21
   ATP C10H12N5O13P3 [cytosol] + H2O [cytosol] + L-Lysine [periplasm] -> ADP C10H12N5O10P2 [cytosol] + H+ [cytosol] + L-Lysine [cytosol] + Phosphate [cytosol]
   Genes: SGL_RS08035 and SGL_RS07090
   Rhea 29887, 29888; MetaNetX MNXR101265

22. Manganese (Mn+2) transport in via proton symport (periplasm)
   H+ [periplasm] + Manganese [periplasm] -> H+ [cytosol] + Manganese [cytosol]
   Genes: SGL_RS08815 and SGL_RS08810 and SGL_RS08820
   Rhea 29007, 29010; MetaNetX MNXR101681

23. L-arginine transport via ABC system (periplasm), EC 3.6.3.21
   L-Arginine [periplasm] + ATP C10H12N5O13P3 [cytosol] + H2O [cytosol] -> ADP C10H12N5O10P2 [cytosol] + L-Arginine [cytosol] + H+ [cytosol] + Phosphate [cytosol]
   Genes: SGL_RS07090 and SGL_RS08035
   Rhea 29880, 29882; MetaNetX MNXR95952

24. Hydrogen transport diffusion (periplasm)
   Hydrogen [periplasm] <-> Hydrogen [cytosol]
   Genes: hoxE and SGL_RS09755 and hoxU and SGL_RS09740 and SGL_RS09725
   MetaNetX MNXR100495

25. Bicarbonate transport via ABC system (periplasm)
   ATP C10H12N5O13P3 [cytosol] + H2O [cytosol] + Bicarbonate [periplasm] -> ADP C10H12N5O10P2 [cytosol] + H+ [cytosol] + Bicarbonate [cytosol] + Phosphate [cytosol]
   Genes: SGL_RS16565 and ntrB and SGL_RS16580 and SGL_RS16585
   MetaNetX MNXR96227

26. L-alanine transport via ABC system (periplasm)
   L-Alanine [periplasm] + ATP C10H12N5O13P3 [cytosol] + H2O [cytosol] -> ADP C10H12N5O10P2 [cytosol] + L-Alanine [cytosol] + H+ [cytosol] + Phosphate [cytosol]
   Genes: SGL_RS14915 and SGL_RS12165 and SGL_RS11390 and SGL_RS14000 and SGL_RS07665
   MetaNetX MNXR95703

27. L-proline transport via ABC system (periplasm)
   ATP C10H12N5O13P3 [cytosol] + H2O [cytosol] + L-Proline [periplasm] -> ADP C10H12N5O10P2 [cytosol] + H+ [cytosol] + Phosphate [cytosol] + L-Proline [cytosol]
   Genes: SGL_RS14915 and SGL_RS12165 and SGL_RS11390 and SGL_RS14000 and SGL_RS07665
   Rhea 29816, 29817; MetaNetX MNXR103210

28. L-histidine transport via ABC system (periplasm), EC 3.6.3.21
   ATP C10H12N5O13P3 [cytosol] + H2O [cytosol] + L-Histidine [periplasm] -> ADP C10H12N5O10P2 [cytosol] + H+ [cytosol] + L-Histidine [cytosol] + Phosphate [cytosol]
   Genes: SGL_RS14000 and SGL_RS14915 and SGL_RS12165 and SGL_RS11390 and SGL_RS07665
   Rhea 29893, 29894; MetaNetX MNXR100644

29. L-leucine transport via ABC system (periplasm)
   ATP C10H12N5O13P3 [cytosol] + H2O [cytosol] + L-Leucine [periplasm] -> ADP C10H12N5O10P2 [cytosol] + H+ [cytosol] + L-Leucine [cytosol] + Phosphate [cytosol]
   Genes: SGL_RS14915 and SGL_RS12165 and SGL_RS11390 and SGL_RS14000 and SGL_RS07665
   Rhea 29810, 29808; MetaNetX MNXR101054

Genes: SGL_RS13045, SGL_RS09335, SGL_RS15100, SGL_RS07090, SGL_RS08035, SGL_RS10915, SGL_RS10910, SGL_RS10905, gltS, SGL_RS15515, SGL_RS05575, SGL_RS06595, SGL_RS05570, ntrB, SGL_RS06585, SGL_RS06580, SGL_RS05565, feoB, SGL_RS08525, SGL_RS16270, SGL_RS08700, SGL_RS05435, SGL_RS12475, SGL_RS12030, SGL_RS08815, SGL_RS08810, SGL_RS08820, hoxE, SGL_RS09755, hoxU, SGL_RS09740, SGL_RS09725, SGL_RS16565, SGL_RS16580, SGL_RS16585, SGL_RS14915, SGL_RS12165, SGL_RS11390, SGL_RS14000, SGL_RS07665